Reaction: 2-(dimethylaminoethyl)phosphonate (MNXM6703) + O2 (MNXM735438) + H2O (WATER) = H2O2 (MNXM732620) + dimethylamine (MNXM796) + phosphonoacetaldehyde (MNXM803)
Mass and charge balanced.
Compounds:
- 2-(dimethylaminoethyl)phosphonate (MNXM6703; chebi:231836), C4H12NO3P, charge 0, SMILES C[NH+](C)CCP(=O)([O-])O
- O2 (MNXM735438; chebi:15379), O2, charge 0, SMILES O=O
- H2O (WATER; mnx:WATER), H2O, charge 0, SMILES [H]O[H]
- H2O2 (MNXM732620; chebi:16240), H2O2, charge 0, SMILES [H]OO[H]
- dimethylamine (MNXM796; chebi:58040), C2H8N, charge 1, SMILES C[NH2+]C
- phosphonoacetaldehyde (MNXM803; chebi:58383), C2H4O4P, charge -1, SMILES O=CCP(=O)([O-])O

The same reaction in each source database:
- Rhea: 2-(dimethylaminoethyl)phosphonate + O2 + H2O = phosphonoacetaldehyde + dimethylamine + H2O2

Names: 2-(methylaminoethyl)phosphonate oxidase
EC numbers: 1.5.3.27 (2-(methylaminoethyl)phosphonate oxidase)
Source identifiers: Rhea 81243
MetaNetX MNXR203324
